MNXR162685: Siderophore Mediated Iron Acquisition: Staphyloferrin B transport via ABC

Reaction: Iron bound extracellular staphyloferrin A (MNXM1093257) [side 1] + ATP (MNXM3) [side 2] + H2O (WATER) [side 2] = staphyloferrin A (MNXM1105062) [side 2] + Fe(2+) (MNXM1370983) [side 2] + ADP (MNXM40333) [side 2] + phosphate (MNXM9) [side 2]
Not balanced or not checked. Transport between compartments.
Compounds:
- Iron bound extracellular staphyloferrin A (MNXM1093257; biggM:istfrnA)
- ATP (MNXM3; chebi:30616), C10H12N5O13P3, charge -4, SMILES NC1=NC=NC2=C1N=CN2[C@@H]1O[C@H](COP(=O)([O-])OP(=O)([O-])OP(=O)([O-])[O-])[C@@H](O)[C@H]1O
- H2O (WATER; mnx:WATER), H2O, charge 0, SMILES [H]O[H]
- staphyloferrin A (MNXM1105062; chebi:142973), C17H19N2O14, charge -5, SMILES O=C([O-])C[C@@](O)(CC(=O)NCCC[C@@H](NC(=O)C[C@@](O)(CC(=O)[O-])C(=O)[O-])C(=O)[O-])C(=O)[O-]
- Fe(2+) (MNXM1370983; chebi:29033), Fe, charge 2, SMILES [Fe+2]
- ADP (MNXM40333; chebi:456216), C10H12N5O10P2, charge -3, SMILES NC1=NC=NC2=C1N=CN2[C@@H]1O[C@H](COP(=O)([O-])OP(=O)([O-])[O-])[C@@H](O)[C@H]1O
- phosphate (MNXM9; chebi:43474), HO4P, charge -2, SMILES [H]OP(=O)([O-])[O-]

The same reaction in each source database:
- BiGG SMIA2abc (Siderophore Mediated Iron Acquisition: Staphyloferrin B transport via ABC): ADP C10H12N5O10P2 [cytosol] + Fe2+ mitochondria [cytosol] + H+ [cytosol] + Phosphate [cytosol] + Staphyloferrin A [cytosol] = ATP C10H12N5O13P3 [cytosol] + H2O H2O [cytosol] + Iron bound extracellular staphyloferrin A [extracellular]
